Organism: Equus caballus (Horse)

Sub-pathway: D-glyceraldehyde 3-phosphate and glycerone phosphate from D-glucose
Step 1 of 4: Hexokinase-2, gene HK2, UniProt A2PYL6, EC 2.7.1.1
  a D-hexose + ATP => a D-hexose 6-phosphate + ADP + H(+) [RHEA:22740]
  D-fructose + ATP => D-fructose 6-phosphate + ADP + H(+) [RHEA:16125]
  D-glucose + ATP => D-glucose 6-phosphate + ADP + H(+) [RHEA:17825]
  Regulation: Hexokinase activity is specifically inhibited by 2,6-disubstituted glucosamines.
  Location: Mitochondrion outer membrane; Peripheral membrane protein. Cytoplasm, cytosol
  Function: Catalyzes the phosphorylation of hexose, such as D-glucose and D-fructose, to hexose 6-phosphate (D-glucose 6-phosphate and D-fructose 6-phosphate, respectively). Mediates the initial step of glycolysis by catalyzing phosphorylation of D-glucose to D-glucose 6-phosphate. Plays a key role in maintaining the integrity of the outer mitochondrial membrane by preventing the release of apoptogenic molecules from the intermembrane space and subsequent apoptosis.
  Evidence for the pathway: by similarity
Step 3 of 4: ATP-dependent 6-phosphofructokinase, muscle type, gene PFKM, UniProt Q867C9, EC 2.7.1.11
  beta-D-fructose 6-phosphate + ATP => beta-D-fructose 1,6-bisphosphate + ADP + H(+) [RHEA:16109]
  Cofactors: Mg(2+)
  Regulation: Allosterically activated by ADP, AMP, or fructose 2,6-bisphosphate, and allosterically inhibited by ATP or citrate.
  Location: Cytoplasm
  Evidence for the pathway: by sequence model

Sub-pathway: pyruvate from D-glyceraldehyde 3-phosphate
Step 2 of 5: Phosphoglycerate kinase 1, gene PGK1, UniProt P00559, EC 2.7.11.1, 2.7.2.3
  (2R)-3-phosphoglycerate + ATP <=> (2R)-3-phospho-glyceroyl phosphate + ADP [RHEA:14801]
  L-seryl-[protein] + ATP = O-phospho-L-seryl-[protein] + ADP + H(+) [RHEA:17989]
  Cofactors: Mg(2+)
  Location: Cytoplasm, cytosol. Mitochondrion matrix
  Evidence for the pathway: by similarity
Step 2 of 5: Phosphoglycerate kinase 2, gene PGK2, UniProt Q8MIF7, EC 2.7.2.3
  (2R)-3-phosphoglycerate + ATP <=> (2R)-3-phospho-glyceroyl phosphate + ADP [RHEA:14801]
  Cofactors: Mg(2+)
  Location: Cytoplasm
  Function: Catalyzes the reversible conversion of 1,3-diphosphoglycerate to 3-phosphoglycerate and plays a role in glycolysis and gluconeogenesis. Essential for sperm motility and male fertility but not required for the completion of spermatogenesis.

Pathway: glycolysis (carbohydrate degradation) in Equus caballus (Horse).
